L-isoleucine biosynthesis in Buchnera aphidicola subsp. Schlechtendalia chinensis

Class: Amino-acid biosynthesis

Sub-pathway: L-isoleucine from 2-oxobutanoate
Step 1 of 4: Acetolactate synthase large subunit, gene ilvI, UniProt Q9RQ65, EC 2.2.1.6
  2 pyruvate + H(+) = (2S)-2-acetolactate + CO2 [RHEA:25249]
  Cofactors: Mg(2+), thiamine diphosphate
Step 2 of 4: Ketol-acid reductoisomerase (NADP(+)), gene ilvC, UniProt Q9RQ51, EC 1.1.1.86
  (2R)-2,3-dihydroxy-3-methylbutanoate + NADP(+) = (2S)-2-acetolactate + NADPH + H(+) [RHEA:22068]
  (2R,3R)-2,3-dihydroxy-3-methylpentanoate + NADP(+) = (S)-2-ethyl-2-hydroxy-3-oxobutanoate + NADPH + H(+) [RHEA:13493]
  Cofactors: Mg(2+)
  Function: Involved in the biosynthesis of branched-chain amino acids (BCAA). Catalyzes an alkyl-migration followed by a ketol-acid reduction of (S)-2-acetolactate (S2AL) to yield (R)-2,3-dihydroxy-isovalerate. In the isomerase reaction, S2AL is rearranged via a Mg-dependent methyl migration to produce 3-hydroxy-3-methyl-2-ketobutyrate (HMKB). In the reductase reaction, this 2-ketoacid undergoes a metal-dependent reduction by NADPH to yield (R)-2,3-dihydroxy-isovalerate.
  Evidence for the pathway: by sequence model
Step 3 of 4: Dihydroxy-acid dehydratase, gene ilvD, UniProt Q9RQ52, EC 4.2.1.9
  (2R)-2,3-dihydroxy-3-methylbutanoate => 3-methyl-2-oxobutanoate + H2O [RHEA:24809]
  (2R,3R)-2,3-dihydroxy-3-methylpentanoate => (S)-3-methyl-2-oxopentanoate + H2O [RHEA:27694]
  Cofactors: [2Fe-2S] cluster, Mg(2+)
  Function: Functions in the biosynthesis of branched-chain amino acids. Catalyzes the dehydration of (2R,3R)-2,3-dihydroxy-3-methylpentanoate (2,3-dihydroxy-3-methylvalerate) into 2-oxo-3-methylpentanoate (2-oxo-3-methylvalerate) and of (2R)-2,3-dihydroxy-3-methylbutanoate (2,3-dihydroxyisovalerate) into 2-oxo-3-methylbutanoate (2-oxoisovalerate), the penultimate precursor to L-isoleucine and L-valine, respectively.
  Evidence for the pathway: by sequence model
